Organism: Mus musculus

Receptors in cell-cell communication lists:
Gpr158 (Metabotropic glycine receptor): listed by ConnectomeDB2025; PMID 28851741
Gpr37 (Prosaposin receptor GPR37): listed by ConnectomeDB2025; PMID 34678058

Ligand: Bglap
Protein name: Osteocalcin